2,5-dioxopentanoate:NAD+ 5-oxidoreductase
KEGG reaction R11768

Equation:
2,5-Dioxopentanoate + NAD+ + H2O <=> 2-Oxoglutarate + NADH + H+

Compounds:
  H2O (C00001, H2O)
  NAD+ (C00003, C21H28N7O14P2)
  NADH (C00004, C21H29N7O14P2)
  2-Oxoglutarate (C00026, C5H6O5)
  H+ (C00080, H)
  2,5-Dioxopentanoate (C00433, C5H6O4)

Substrate-product pairs:
  2-Oxoglutarate / 2,5-Dioxopentanoate (RC00080)

Pathways:
  Pentose and glucuronate interconversions (map00040)
  Metabolic pathways (map01100)

Enzymes:
  (EC 1.2.1.-)

Orthologs:
  alpha-ketoglutaric semialdehyde dehydrogenase (xylA, K22187)

Cross-references:
  RHEA: 47155
